Compound: Daminozide
KEGG compound C10996

Properties:
* Formula: C6H12N2O3
* Exact mass: 160.0848
* Mol weight: 160.17

Classification:
* Pesticides > Pesticides > Plant growth regulators > Growth inhibitors / retardants

Cross-references:
* CAS: 1596-84-5
* PubChem: 13179
* ChEBI: 4312
* PDB-CCD: DZA[PDBj]
* J-GLOBAL: J1.772H
